SP_RNF26ubiquinatesSQSTM1
Organism: Homo sapiens
Type: Gene Ontology causal activity model

Activities:
1. protein binding, enabled by UBE2J1 [direct assay: PMID 33472082]
   input: RNF26 [PMID 33472082]
   occurs in: endoplasmic reticulum membrane [PMID 33472082]
   directly positively regulates (+) step 2 (RNF26 ubiquitin protein ligase activity) [direct assay: PMID 33472082]
2. ubiquitin protein ligase activity, enabled by RNF26 [direct assay: PMID 33472082]
   input: SQSTM1 [PMID 33472082]
   occurs in: endoplasmic reticulum membrane [PMID 33472082]
   directly positively regulates (+) step 3 (TOLLIP molecular adaptor activity) [direct assay: PMID 27368102]
3. molecular adaptor activity, enabled by TOLLIP [direct assay: PMID 27368102]
   input: SQSTM1 [PMID 27368102]

Gene products: RNF26, SQSTM1, TOLLIP, UBE2J1